Organism: Psychromonas sp. CNPT3
Source: RegPrecise 3
Regulator type: Transcription factor
Regulation mode: repressor (activator)
Size: 23 genes in 8 operons
Method: comparative genomics reconstruction; positions are relative to the first gene's start codon

Regulated operons:
- PCNPT3_09369-PCNPT3_09374-PCNPT3_09379. Site: GAATAATAATGATTATCATTA at -59 (score 5.6). Genes: PCNPT3_09369: Putative periplasmic substrate-binding transport protein; PCNPT3_09374: Iron(III) dicitrate transport system permease protein FecD (TC 3.A.1.14.1); PCNPT3_09379: Iron(III) dicitrate transport ATP-binding protein FecE (TC 3.A.1.14.1).
- sitA-sitB-sitC-sitD. Sites: TCATGATAATGATTATCGTTT at -80 (score 5.2); TAATGATTATCGTTTGCATTT at -74 (score 5.1). Genes: sitA (PCNPT3_07645): Manganese ABC transporter, periplasmic-binding protein SitA; sitB (PCNPT3_07650): Manganese ABC transporter, ATP-binding protein SitB; sitC (PCNPT3_07655): Manganese ABC transporter, inner membrane permease protein SitC; sitD (PCNPT3_07660): Manganese ABC transporter, inner membrane permease protein SitD.
- PCNPT3_11763-PCNPT3_11758-PCNPT3_11733. Sites: TATTGATAATGACTTTCATTG at -156 (score 5); GAATGAGAACTATTCTCGTTT at -111 (score 5.4). Genes: PCNPT3_11763: hypothetical protein; PCNPT3_11758: hypothetical protein; PCNPT3_11733: hypothetical protein.
- fecF-fecD-fecE. Sites: AAATGATAGTGATTATTGTTA at -91 (score 4.9); TAGTGATTATTGTTATCATTT at -85 (score 5.1). Genes: fecF (PCNPT3_08705): Iron(III) dicitrate transport system periplasmic substrate-binding transport protein; fecD (PCNPT3_08710): Iron(III) dicitrate transport system permease protein FecD (TC 3.A.1.14.1); fecE (PCNPT3_08715): Iron(III) dicitrate transport ATP-binding protein FecE (TC 3.A.1.14.1).
- PCNPT3_00166-PCNPT3_00171-exbB2-exbD2-tonB2-PCNPT3_00191. Site: TGGTGATAATGGTTATCATTA at -162 (score 5.4). Genes: PCNPT3_00166: TonB system biopolymer transport component; PCNPT3_00171: MotA/TolQ/ExbB proton channel family protein; exbB2 (PCNPT3_00176): Biopolymer transport protein ExbB; exbD2 (PCNPT3_00181): Biopolymer transport protein ExbD; tonB2 (PCNPT3_00186): TonB protein; PCNPT3_00191: TPR domain protein, putative component of TonB system.
- ftr1-PCNPT3_00266. Site: TAATGGTAATTATTATCAATT at -58 (score 5.7). Genes: ftr1 (PCNPT3_00271): High-affinity Fe2+/Pb2+ permease; PCNPT3_00266: Periplasmic protein p19 involved in high-affinity Fe2+ transport.
- fbpA. Site: AATTGATAATCATTATTACCA at -32 (score 5.2). Genes: fbpA (PCNPT3_11948): Ferric iron ABC transporter, iron-binding protein.
- PCNPT3_10053. Site: AATTGCAAATAATTCTCATTA at -57 (score 5.7). Genes: PCNPT3_10053: ABC transporter ATP-binding protein.

Regulon: Fur regulon
Biological process: Iron homeostasis
Effector: Iron ion, (Fe2+)
Regulator family: FUR
Regulator locus tag: PCNPT3_04167
Regulog: Fur - Psychromonadaceae/Aeromonadales
